Il19: innate immunity interactions
Curated in InnateDB. Organism: Mus musculus.

- Il19 interacts with Ncor2 (physical association; Il19 dna). chromatin immunoprecipitation assays, macrophage, PMID 19299558